Reaction: hDPP4 + MERS-CoV pseudovirus <-> hDPP4 + MERS-CoV pseudovirus (SABIO-RK)

Homo sapiens: angiotensin-converting enzyme 2 (EC 3.4.17.23), DPP4 (P27487), S (K0BRG7). Source: Characterization of the receptor-binding domain (RBD) of 2019 novel coronavirus: implication for development of RBD protein as a viral attachment inhibitor and vaccine (PMID 32203189).
  - hDPP4 + MERS-CoV pseudovirus => hDPP4 + MERS-CoV pseudovirus; inhibited by Spike glycoprotein RBD